Caption: Ferroptosis manifests through two primary pathways. In the first pathway, transferrin (TRF1), a crucial player in iron homeostasis, binds to Fe3+, forming a complex, which then binds to the transferrin receptor. Endocytosis of this complex occurs, leading to the formation of the endosome. Within the endosome, there will be acidification of the environment, causing the dissociation of the complex and the reduction of Fe3+ to Fe2+. This Fe2+ is released through the endosomal membrane. However, surplus free iron ions form a labile iron pool (LIP), which partakes in Fenton’s reactions, causing the generation of the reactive oxygen species (ROS) free radical hydroxyl. This cascade of events culminates in the initiation of lipoperoxidation, a critical step in the ferroptotic process. In the second pathway, System Xc-, a cystine/glutamate antiporter, imports extracellular cystine. Intracellularly, cystine undergoes conversion into glutathione (GSH), a vital antioxidant. The availability of GSH is integral to the function of glutathione peroxidase 4 (GPX4), which tackles intracellular lipid peroxides, preventing ferroptosis. However, the inhibition of GPX4 leads to a disruption in this protective mechanism, resulting in an augmented presence of ROS and ultimately contributing to the progression of ferroptosis. [Image was created using Biorender.com (accessed on 16 November 2023)]
Paper: Exploring beyond Common Cell Death Pathways in Oral Cancer: A Systematic Review. Leonardo de Oliveira Siquara da Rocha, et al. Biology (Basel). 2024 Feb;13(2). PMC10886582, F2
Pathway figure: Ferroptosis manifests through two primary pathways
